One subsystem of iWFL_1372, a genome-scale metabolic model of Escherichia coli W: 49 reactions and 90 genes.

1. ATP synthase (four protons for one ATP) (periplasm), EC 3.6.3.14
   ADP [cytosol] + 4 H+ [periplasm] + Phosphate [cytosol] ⇌ ATP [cytosol] + H2O [cytosol] + 3 H+ [cytosol]
   Genes: ((atpF and atpE and atpB) and (atpC and atpD and atpG and atpA and atpH) and atpI) or ((atpF and atpE and atpB) and (atpC and atpD and atpG and atpA and atpH))
   MetaNetX MNXR96136

2. Cytochrome oxidase bo3 (ubiquinol-8: 4 protons) (periplasm)
   4 H+ [cytosol] + 0.5 O2 [cytosol] + Ubiquinol-8 [cytosol] → H2O [cytosol] + 4 H+ [periplasm] + Ubiquinone-8 [cytosol]
   Genes: cyoD and cyoC and cyoB and cyoA
   MetaNetX MNXR97036

3. Gamma-butyrobetainyl-CoA: carnitine CoA transferase, EC 2.8.3.21
   Gamma-butyrobetainyl-CoA + L-Carnitine ⇌ L-Carnitinyl-CoA + Gamma-butyrobetaine  (cytosol)
   Genes: caiB
   Rhea 28420, 28418; KEGG R10644; MetaNetX MNXR96894

4. Carnitine-CoA racemase, EC 5.1.1
   L-Carnitinyl-CoA ⇌ D-carnitinyl-CoA  (cytosol)
   Genes: caiD
   Rhea 30541, 30542; MetaNetX MNXR96896

5. Crotonobetainyl-CoA: carnitine CoA transferase, EC 2.8.3.21
   L-Carnitine + Crotonobetainyl-CoA ⇌ L-Carnitinyl-CoA + Crotonobetaine  (cytosol)
   Genes: caiB
   Rhea 28527, 28529; KEGG R10643; MetaNetX MNXR96899

6. Carnityl-CoA dehydratse, EC 4.2.1.149
   L-Carnitinyl-CoA ⇌ Crotonobetainyl-CoA + H2O  (cytosol)
   Genes: caiD
   Rhea 28339, 28341; KEGG R10675; MetaNetX MNXR96900

7. Crotonobetaine-CoA Ligase
   ATP + Coenzyme A + Crotonobetaine → ADP + Crotonobetainyl-CoA + Phosphate  (cytosol)
   Genes: caiC
   Rhea 30081, 30079; MetaNetX MNXR96937

8. Carnitine-CoA Ligase
   ATP + Coenzyme A + L-Carnitine → ADP + L-Carnitinyl-CoA + Phosphate  (cytosol)
   Genes: caiC
   MetaNetX MNXR96895

9. D-Carnitine-CoA Ligase
   ATP + Coenzyme A + D-Carnitine → ADP + D-carnitinyl-CoA + Phosphate  (cytosol)
   Genes: caiC
   Rhea 30544, 30543; MetaNetX MNXR96901

10. Cytochrome oxidase bd (ubiquinol-8: 2 protons) (periplasm)
   2 H+ [cytosol] + 0.5 O2 [cytosol] + Ubiquinol-8 [cytosol] → H2O [cytosol] + 2 H+ [periplasm] + Ubiquinone-8 [cytosol]
   Genes: appC and appB
   MetaNetX MNXR97031

11. Formate dehydrogenase (quinone-8) (periplasm)
   Formate [periplasm] + 2 H+ [cytosol] + Ubiquinone-8 [cytosol] → CO2 [periplasm] + H+ [periplasm] + Ubiquinol-8 [cytosol]
   Genes: (fdoI and fdoH and fdoG) or (fdnG and fdnH and fdnI)
   Rhea 29077, 29075; MetaNetX MNXR99478

12. Glycerol-3-phosphate dehydrogenase (ubiquinone-8)
   Glycerol 3-phosphate + Ubiquinone-8 → Dihydroxyacetone phosphate + Ubiquinol-8  (cytosol)
   Genes: (glpA and glpB and glpC) or glpD
   Rhea 28753, 28752; MetaNetX MNXR99880

13. Glucose dehydrogenase (ubiquinone-8 as acceptor) (periplasm)
   D-Glucose [periplasm] + H2O [periplasm] + Ubiquinone-8 [cytosol] → D-Gluconate [periplasm] + H+ [periplasm] + Ubiquinol-8 [cytosol]
   Genes: gcd or yliI
   MetaNetX MNXR100177

14. Hydrogenase (ubiquinone-8: 2 protons) (periplasm)
   Hydrogen [cytosol] + 2 H+ [cytosol] + Ubiquinone-8 [cytosol] → 2 H+ [periplasm] + Ubiquinol-8 [cytosol]
   Genes: (hyaA and hyaB and hyaC) or (hybC and hybB and hybA and hybO) or (hycG and hycF and hyfG and hycD and hycC and hycB)
   Rhea 29062, 29061; MetaNetX MNXR100753

15. L-Lactate dehydrogenase (ubiquinone), EC 1.1.2.3
   L-Lactate + Ubiquinone-8 → Pyruvate + Ubiquinol-8  (cytosol)
   Genes: lldD or (ykgE and ykgF and ykgG)
   MetaNetX MNXR101273

16. Pyruvate oxidase
   H2O + Pyruvate + Ubiquinone-8 → Acetate + CO2 + Ubiquinol-8  (cytosol)
   Genes: poxB
   Rhea 29168, 29170; MetaNetX MNXR103067

17. D-lactate dehydrogenase
   D-Lactate + Ubiquinone-8 → Pyruvate + Ubiquinol-8  (cytosol)
   Genes: dld
   Rhea 29081, 29080; MetaNetX MNXR101039

18. NADH dehydrogenase (ubiquinone-8 & 3 protons) (periplasm), EC 1.6.5.3
   4 H+ [cytosol] + Nicotinamide adenine dinucleotide - reduced [cytosol] + Ubiquinone-8 [cytosol] → 3 H+ [periplasm] + Nicotinamide adenine dinucleotide [cytosol] + Ubiquinol-8 [cytosol]
   Genes: nuoN and nuoM and nuoL and nuoK and nuoJ and nuoI and nuoH and nuoG and nuoF and nuoE and nuoC and nuoB and nuoA
   MetaNetX MNXR101864

19. NADH dehydrogenase (ubiquinone-8 )
   H+ + Nicotinamide adenine dinucleotide - reduced + Ubiquinone-8 → Nicotinamide adenine dinucleotide + Ubiquinol-8  (cytosol)
   Genes: ndh
   Rhea 29109, 29107; MetaNetX MNXR101872

20. NADPH Quinone Reductase (Ubiquinone-8)
   H+ + Nicotinamide adenine dinucleotide phosphate - reduced + Ubiquinone-8 → Nicotinamide adenine dinucleotide phosphate + Ubiquinol-8  (cytosol)
   Genes: mdaB
   Rhea 29114, 29112; MetaNetX MNXR101891

21. NAD transhydrogenase, EC 1.6.1.3, 1.6.1.2, 1.6.1.1
   Nicotinamide adenine dinucleotide + Nicotinamide adenine dinucleotide phosphate - reduced → Nicotinamide adenine dinucleotide - reduced + Nicotinamide adenine dinucleotide phosphate  (cytosol)
   Genes: sthA or (pntB and pntA)
   Rhea 11692, 11695; KEGG R00112; MetaNetX MNXR101898

22. Nitrate reductase (Ubiquinol-8) (periplasm)
   2 H+ [cytosol] + Nitrate [cytosol] + Ubiquinol-8 [cytosol] → H2O [cytosol] + 2 H+ [periplasm] + Nitrite [cytosol] + Ubiquinone-8 [cytosol]
   Genes: (narV and narW and narH and narG) or (narG and narH and narJ and narI)
   Rhea 29149, 29148; MetaNetX MNXR101986

23. Nitrite Reductase (NADH), EC 1.7.1.4, 1.7.1.15
   5 H+ + 3 Nicotinamide adenine dinucleotide - reduced + Nitrite → 2 H2O + 3 Nicotinamide adenine dinucleotide + Ammonium  (cytosol)
   Genes: nirB and nirD
   Rhea 24629, 24628; KEGG R00787; MetaNetX MNXR102062

24. Polyphosphate kinase
   ATP + Diphosphate ⇌ ADP + Inorganic triphosphate  (cytosol)
   Genes: ppk

25. Polyphosphate kinase
   ATP + Phosphate ⇌ ADP + Diphosphate  (cytosol)
   Genes: ppk

26. Quinol monooxygenase (Ubiquinol-8)
   2 O2 + Ubiquinol-8 → 2 H+ + 2 Superoxide anion + Ubiquinone-8  (cytosol)
   Genes: ygiN
   Rhea 29176, 29178; MetaNetX MNXR103392

27. Succinate dehydrogenase (irreversible)
   Ubiquinone-8 + Succinate → Fumarate + Ubiquinol-8  (cytosol)
   Genes: sdhC and sdhD and sdhA and sdhB
   Rhea 29190, 29189; MetaNetX MNXR99641

28. Thioredoxin reductase (NADPH), EC 1.8.1.9, 1.6.4.5
   H+ + Nicotinamide adenine dinucleotide phosphate - reduced + Oxidized thioredoxin → Nicotinamide adenine dinucleotide phosphate + Reduced thioredoxin  (cytosol)
   Genes: (trxA and trxB) or (trxB and trxC)
   KEGG R02016; MetaNetX MNXR104766

29. NAD(P) transhydrogenase (periplasm), EC 1.6.1.1
   2 H+ [periplasm] + Nicotinamide adenine dinucleotide - reduced [cytosol] + Nicotinamide adenine dinucleotide phosphate [cytosol] → 2 H+ [cytosol] + Nicotinamide adenine dinucleotide [cytosol] + Nicotinamide adenine dinucleotide phosphate - reduced [cytosol]
   Genes: pntB and pntA
   MetaNetX MNXR104805

30. Cytochrome oxidase bd (menaquinol-8: 2 protons) (periplasm)
   2 H+ [cytosol] + Menaquinol 8 [cytosol] + 0.5 O2 [cytosol] → H2O [cytosol] + 2 H+ [periplasm] + Menaquinone 8 [cytosol]
   Genes: appC and appB
   MetaNetX MNXR97032

31. Formate Dehydrogenase (menaquinone-8) (periplasm)
   Formate [periplasm] + 2 H+ [cytosol] + Menaquinone 8 [cytosol] → CO2 [periplasm] + H+ [periplasm] + Menaquinol 8 [cytosol]
   Genes: (fdnG and fdnH and fdnI) or (fdoI and fdoH and fdoG)
   MetaNetX MNXR99480

32. Dimethyl sulfoxide reductase (Menaquinol 8)
   Dimethyl sulfoxide + Menaquinol 8 → Dimethyl sulfide + H2O + Menaquinone 8  (cytosol)
   Genes: ynfE and ynfF and ynfG and ynfH
   Rhea 29206, 29203; MetaNetX MNXR97529

33. Glycerol-3-phosphate dehydrogenase (menaquinone-8)
   Glycerol 3-phosphate + Menaquinone 8 → Dihydroxyacetone phosphate + Menaquinol 8  (cytosol)
   Genes: glpA and glpB and glpC
   Rhea 29223, 29226; MetaNetX MNXR99881

34. Nitrate reductase (Menaquinol-8) (periplasm)
   2 H+ [cytosol] + Menaquinol 8 [cytosol] + Nitrate [cytosol] → H2O [cytosol] + 2 H+ [periplasm] + Menaquinone 8 [cytosol] + Nitrite [cytosol]
   Genes: (narV and narW and narH and narG) or (narG and narH and narJ and narI)
   Rhea 29141, 29142; MetaNetX MNXR101988

35. Hydrogenase (menaquinone8: 2 protons) (periplasm)
   Hydrogen [cytosol] + 2 H+ [cytosol] + Menaquinone 8 [cytosol] → 2 H+ [periplasm] + Menaquinol 8 [cytosol]
   Genes: (hyaA and hyaB and hyaC) or (hybC and hybB and hybA and hybO)
   Rhea 29052, 29051; MetaNetX MNXR100754

36. Quinol monooxygenase (menaquinol 8)
   Menaquinol 8 + 2 O2 → 2 H+ + Menaquinone 8 + 2 Superoxide anion  (cytosol)
   Genes: ygiN
   Rhea 29186, 29184; MetaNetX MNXR103393

37. L-Lactate dehydrogenase (menaquinone), EC 1.1.2.3
   L-Lactate + Menaquinone 8 → Menaquinol 8 + Pyruvate  (cytosol)
   Genes: lldD or (ykgE and ykgF and ykgG)
   MetaNetX MNXR101275

38. Trimethylamine N-oxide reductase (menaquinol 8)
   H+ + Menaquinol 8 + Trimethylamine N-oxide → H2O + Menaquinone 8 + Trimethylamine  (cytosol)
   Genes: ynfE and ynfF and ynfG and ynfH
   Rhea 29281, 29282; MetaNetX MNXR104878

39. NADH dehydrogenase (menaquinone-8 & 0 protons)
   H+ + Menaquinone 8 + Nicotinamide adenine dinucleotide - reduced → Menaquinol 8 + Nicotinamide adenine dinucleotide  (cytosol)
   Genes: ndh
   Rhea 29243, 29246; MetaNetX MNXR101863

40. Trimethylamine N-oxide reductase (menaquinol 8) (periplasm)
   H+ [periplasm] + Menaquinol 8 [cytosol] + Trimethylamine N-oxide [periplasm] → H2O [periplasm] + Menaquinone 8 [cytosol] + Trimethylamine [periplasm]
   Genes: torC and torA
   MetaNetX MNXR104879

41. NADH dehydrogenase (menaquinone-8 & 3 protons) (periplasm), EC 1.6.5.3
   4 H+ [cytosol] + Menaquinone 8 [cytosol] + Nicotinamide adenine dinucleotide - reduced [cytosol] → 3 H+ [periplasm] + Menaquinol 8 [cytosol] + Nicotinamide adenine dinucleotide [cytosol]
   Genes: nuoN and nuoM and nuoL and nuoK and nuoJ and nuoI and nuoH and nuoG and nuoF and nuoE and nuoC and nuoB and nuoA
   MetaNetX MNXR101865

42. Dimethyl sulfoxide reductase (Menaquinol 8) (periplasm)
   Dimethyl sulfoxide [periplasm] + Menaquinol 8 [cytosol] → Dimethyl sulfide [periplasm] + H2O [periplasm] + Menaquinone 8 [cytosol]
   MetaNetX MNXR97530

43. NADPH Quinone Reductase (Menaquinone-8)
   H+ + Menaquinone 8 + Nicotinamide adenine dinucleotide phosphate - reduced → Menaquinol 8 + Nicotinamide adenine dinucleotide phosphate  (cytosol)
   Genes: mdaB
   Rhea 29116, 29115; MetaNetX MNXR101892

44. Glycerol-3-phosphate dehydrogenase (demethylmenaquinone-8), EC 1.1.99.5
   2-Demethylmenaquinone 8 + Glycerol 3-phosphate → 2-Demethylmenaquinol 8 + Dihydroxyacetone phosphate  (cytosol)
   Genes: glpA and glpB and glpC
   MetaNetX MNXR99882

45. Trimethylamine N-oxide reductase (demethylmenaquinol 8) (periplasm)
   2-Demethylmenaquinol 8 [cytosol] + H+ [periplasm] + Trimethylamine N-oxide [periplasm] → 2-Demethylmenaquinone 8 [cytosol] + H2O [periplasm] + Trimethylamine [periplasm]
   Genes: torC and torA
   MetaNetX MNXR104881

46. Hydrogenase (Demethylmenaquinone-8: 2 protons) (periplasm), EC 1.18.99.1
   2-Demethylmenaquinone 8 [cytosol] + Hydrogen [cytosol] + 2 H+ [cytosol] → 2-Demethylmenaquinol 8 [cytosol] + 2 H+ [periplasm]
   Genes: (hyaA and hyaB and hyaC) or (hybC and hybB and hybA and hybO)
   MetaNetX MNXR100755

47. NADH dehydrogenase (demethylmenaquinone-8 & 3 protons) (periplasm), EC 1.6.5.3
   2-Demethylmenaquinone 8 [cytosol] + 4 H+ [cytosol] + Nicotinamide adenine dinucleotide - reduced [cytosol] → 2-Demethylmenaquinol 8 [cytosol] + 3 H+ [periplasm] + Nicotinamide adenine dinucleotide [cytosol]
   Genes: nuoN and nuoM and nuoL and nuoK and nuoJ and nuoI and nuoH and nuoG and nuoF and nuoE and nuoC and nuoB and nuoA
   MetaNetX MNXR101866

48. NADH dehydrogenase (demethylmenaquinone-8 & 0 protons)
   2-Demethylmenaquinone 8 + H+ + Nicotinamide adenine dinucleotide - reduced → 2-Demethylmenaquinol 8 + Nicotinamide adenine dinucleotide  (cytosol)
   Genes: ndh
   Rhea 30509, 30510; MetaNetX MNXR101876

49. NADPH Quinone Reductase (2-Demethylmenaquinone-8)
   2-Demethylmenaquinone 8 + H+ + Nicotinamide adenine dinucleotide phosphate - reduced → 2-Demethylmenaquinol 8 + Nicotinamide adenine dinucleotide phosphate  (cytosol)
   Genes: mdaB
   Rhea 30511, 30513; MetaNetX MNXR101893

Genes: atpF, atpE, atpB, atpC, atpD, atpG, atpA, atpH, atpI, cyoD, cyoC, cyoB, cyoA, caiB, caiC, caiD, appC, appB, fdoI, fdoH, fdoG, fdnG, fdnH, fdnI, glpA, glpB, glpC, glpD, gcd, yliI, ynfE, ynfF, ynfG, ynfH, hyaA, hyaB, hyaC, hybC, hybB, hybA, hybO, hycG, hycF, hyfG, hycD, hycC, hycB, lldD, ykgE, ykgF, ykgG, dld, ndh, nuoN, nuoM, nuoL, nuoK, nuoJ, nuoI, nuoH, nuoG, nuoF, nuoE, nuoC, nuoB, nuoA, mdaB, sthA, pntB, pntA, narV, narW, narH, narG, narJ, narI, nirB, nirD, ppk, poxB, ygiN, sdhC, sdhD, sdhA, sdhB, torC, torA, trxA, trxB, trxC

Subsystem: Oxidative Phosphorylation